MNXR202581: reaction in the MetaNetX namespace

Reaction: NADH + H(+) + 4-hydroxyhexan-3-one + NH4(+) = 4-hydroxyhexan-3-amine + NAD(+) + H2O
Mass and charge balanced.
Compounds:
- NADH (MNXM10; chebi:57945), C21H27N7O14P2, charge -2, SMILES NC(=O)C1=CN([C@@H]2O[C@H](COP(=O)([O-])OP(=O)([O-])OC[C@H]3O[C@@H](N4C=NC5=C4N=CN=C5N)[C@H](O)[C@@H]3O)[C@@H](O)[C@H]2O)C=CC1
- H(+) (MNXM1; mnx:PROTON), H, charge 1, SMILES [H+]
- 4-hydroxyhexan-3-one (MNXM4367; chebi:18351), C6H12O2, charge 0, SMILES CCC(=O)C(O)CC
- NH4(+) (MNXM729302; chebi:28938), H4N, charge 1, SMILES [H][N+]([H])([H])[H]
- 4-hydroxyhexan-3-amine (MNXM1379590; chebi:195505), C6H16NO, charge 1, SMILES CCC([NH3+])C(O)CC
- NAD(+) (MNXM8; chebi:57540), C21H26N7O14P2, charge -1, SMILES NC(=O)C1=CC=C[N+]([C@@H]2O[C@H](COP(=O)([O-])OP(=O)([O-])OC[C@H]3O[C@@H](N4C=NC5=C4N=CN=C5N)[C@H](O)[C@@H]3O)[C@@H](O)[C@H]2O)=C1
- H2O (WATER; mnx:WATER), H2O, charge 0, SMILES [H]O[H]

The same reaction in each source database:
- Rhea 77039: 4-hydroxyhexan-3-amine + NAD(+) + H2O = 4-hydroxyhexan-3-one + NH4(+) + NADH + H(+)
